Organism: Prochlorococcus marinus (strain MIT 9303)

Sub-pathway: agmatine from L-arginine
Step 1 of 1: Biosynthetic arginine decarboxylase, gene speA (P9303_28311), UniProt A2CDK1, EC 4.1.1.19
  L-arginine + H(+) = agmatine + CO2 [RHEA:17641]
  Cofactors: Mg(2+), pyridoxal 5'-phosphate
  Function: Catalyzes the biosynthesis of agmatine from arginine.
  Evidence for the pathway: by sequence model

Pathway: agmatine biosynthesis (amine and polyamine biosynthesis) in Prochlorococcus marinus (strain MIT 9303).
